Relations of Homo sapiens RPL7P22 in Comparative Toxicogenomics Database, through Pathway Commons

RPL7P22 is affected by isobutanol [PMID 29432896]; temozolomide [PMID 31758290].